MNXR94788: 2-dehydro-L-gulonate reductase (NADPH)

Reaction: 2-Dehydro-L-gulonate + NADPH = L-idonate + NADP(+)
Not balanced or not checked.
EC numbers: 1.1.1.-; 1.1.1.215 (gluconate 2-dehydrogenase)

The same reaction in each source database:
- BiGG 2DGULRy (2-dehydro-L-gulonate reductase (NADPH)): L-Idonate + Nicotinamide adenine dinucleotide phosphate = 2-Dehydro-L-gulonate + H+ + Nicotinamide adenine dinucleotide phosphate - reduced
- ModelSEED rxn07970 (L-idonate:NADP+ 2-oxidoreductase; 2-dehydro-L-gulonate reductase (NADPH); R08880): NADPH + H+ + 2-Dehydro-L-gulonate = NADP + L-Idonate
